RHEA:20341: sn-glycerol-3-phosphate 1-galactosyltransferase

Enzyme classification: EC 2.4.1.96, sn-glycerol-3-phosphate 1-galactosyltransferase
Equation: sn-glycerol 3-phosphate + UDP-alpha-D-galactose = 1-O-alpha-D-galactosyl-sn-glycerol 3-phosphate + UDP + H(+)
Left side:
- sn-glycerol 3-phosphate [sn-glycerol 3-phosphate(2−)]: CHEBI:57597; formula C3H7O6P, charge -2; SMILES O=P([O-])([O-])OC[C@H](O)CO
- UDP-alpha-D-galactose [UDP-α-D-galactose(2−)]: CHEBI:66914; formula C15H22N2O17P2, charge -2; SMILES O=c1ccn([C@@H]2O[C@H](COP(=O)([O-])OP(=O)([O-])O[C@H]3O[C@H](CO)[C@H](O)[C@H](O)[C@H]3O)[C@@H](O)[C@H]2O)c(=O)[nH]1
Right side:
- 1-O-alpha-D-galactosyl-sn-glycerol 3-phosphate [1-α-D-galactosyl-sn-glycerol 3-phosphate(2−)]: CHEBI:58330; formula C9H17O11P, charge -2; SMILES O=P([O-])([O-])OC[C@H](O)CO[C@H]1O[C@H](CO)[C@H](O)[C@H](O)[C@H]1O
- UDP [UDP(3−)]: CHEBI:58223; formula C9H11N2O12P2, charge -3; SMILES O=c1ccn([C@@H]2O[C@H](COP(=O)([O-])OP(=O)([O-])[O-])[C@@H](O)[C@H]2O)c(=O)[nH]1
- H(+) [hydron]: CHEBI:15378; formula H, charge 1; SMILES [H+]
Reaction SMILES (left to right): O=P([O-])([O-])OC[C@H](O)CO.O=C1C=CN([C@@H]2O[C@H](COP(=O)([O-])OP(=O)([O-])O[C@H]3O[C@H](CO)[C@H](O)[C@H](O)[C@H]3O)[C@@H](O)[C@H]2O)C(=O)N1>>O=P([O-])([O-])OC[C@H](O)CO[C@H]1O[C@H](CO)[C@H](O)[C@H](O)[C@H]1O.O=C1C=CN([C@@H]2O[C@H](COP(=O)([O-])OP(=O)([O-])[O-])[C@@H](O)[C@H]2O)C(=O)N1.[H+]
Status: approved, chemically balanced.
Gene Ontology function: GO:0047279 sn-glycerol-3-phosphate 1-galactosyltransferase activity
Cross-references: MetaCyc 2.4.1.96-RXN; KEGG R00854

Literature: PMID:11946194, PMID:16659666
